LPS lipid A biosynthesis in Nitrosospira multiformis (strain ATCC 25196 / NCIMB 11849 / C 71)

Class: Bacterial outer membrane biogenesis

Member: Bifunctional protein GlmU, gene glmU (Nmul_A0312), UniProt Q2YCA1, EC 2.7.7.23, 2.3.1.157
  alpha-D-glucosamine 1-phosphate + acetyl-CoA = N-acetyl-alpha-D-glucosamine 1-phosphate + CoA + H(+) [RHEA:13725]
  N-acetyl-alpha-D-glucosamine 1-phosphate + UTP + H(+) = UDP-N-acetyl-alpha-D-glucosamine + diphosphate [RHEA:13509]
  Cofactors: Mg(2+)
  Location: Cytoplasm
  Evidence for the pathway: by sequence model
